Relations of Homo sapiens RIN2 in Comparative Toxicogenomics Database, through Pathway Commons
Gene-to-gene relations here were derived automatically, often by joining two papers through a shared chemical. They need not mean that one gene acts on the other.

RIN2 has its expression controlled by NOG [PMID 27188386]; PIK3CA [PMID 20453058].
RIN2 is affected by 17beta-estradiol [PMID 31614463]; 2,3,7,8-tetrachlorodibenzodioxine [PMID 20106945, 21632981]; Aflatoxin B2 alpha [PMID 30157460]; N(alpha)-methyl-L-tryptophan [PMID 31054353]; S-(1,2-dichlorovinyl)-L-cysteine [PMID 35811015]; Salinomycin [PMID 19682730]; aflatoxin B1 [PMID 30157460]; all-trans-retinoic acid [PMID 20488242, 21934132, 33167477]; azathioprine [PMID 22623647]; benzo[a]pyrene [PMID 20064835, 20106945, 21632981, 22228805, 22316170, 27901495 and 1 more]; benzo[a]pyrene diol epoxide I [PMID 19150397]; benzo[e]pyrene [PMID 30157460]; bisphenol A [PMID 31601247]; calcitriol [PMID 21592394]; cisplatin [PMID 21603599]; cobalt dichloride [PMID 23052192]; cyclosporin A [PMID 20106945, 21632981, 25562108]; dorsomorphin [PMID 27188386]; doxorubicin [PMID 29803840]; entinostat [PMID 26272509, 27188386]; ethyl methanesulfonate [PMID 23649840]; fluvastatin [PMID 16996129]; folic acid [PMID 21867686]; formaldehyde [PMID 23649840]; lipopolysaccharide [PMID 35811015].
RIN2 is affected by methapyrilene [PMID 30157460]; methyl methanesulfonate [PMID 23649840]; methylmercury chloride [PMID 19465457, 28001369]; paracetamol [PMID 21420995, 29067470, 33387578]; quercetin [PMID 21632981]; sodium dichromate [PMID 17685462]; testosterone [PMID 21592394]; trichostatin A [PMID 24935251]; tris(2-butoxyethyl) phosphate [PMID 29024780]; urethane [PMID 28818685]; valproic acid [PMID 26272509, 29154799]; zoledronic acid [PMID 16996129].